Participants:
- an N-acetyl-beta-D-glucosaminyl-(1->4)-N-acetyl-beta-D-muramate derivative [N-acetyl-β-D-glucosaminyl-(1→4)-N-acetyl-β-D-muramate derivative(1−)]: CHEBI:235330; formula C19H29N2O12R2, charge -1; SMILES *O[C@H]1[C@H](O)[C@@H](NC(C)=O)[C@H](O[C@H]2[C@H](O[C@H](C)C(=O)[O-])[C@@H](NC(C)=O)[C@H](*)O[C@@H]2CO)O[C@@H]1CO
- H2O [water]: CHEBI:15377; formula H2O, charge 0; SMILES O
- an N-acetyl-beta-D-glucosaminyl-(1->4)-beta-D-muramate derivative [N-acetyl-β-D-glucosaminyl-(1→4)-β-D-muramate zwitterion derivative]: CHEBI:235333; formula C17H28N2O11R2, charge 0; SMILES *O[C@H]1[C@H](O)[C@@H](NC(C)=O)[C@H](O[C@H]2[C@H](O[C@H](C)C(=O)[O-])[C@@H]([NH3+])[C@H](*)O[C@@H]2CO)O[C@@H]1CO
- acetate: CHEBI:30089; formula C2H3O2, charge -1; SMILES CC(=O)[O-]
Reaction SMILES (left to right): *O[C@H]1[C@H](O)[C@@H](NC(C)=O)[C@H](O[C@H]2[C@H](O[C@H](C)C(=O)[O-])[C@@H](NC(C)=O)[C@H](*)O[C@@H]2CO)O[C@@H]1CO.[H]O[H]>>*O[C@H]1[C@H](O)[C@@H](NC(C)=O)[C@H](O[C@H]2[C@H](O[C@H](C)C(=O)[O-])[C@@H]([NH3+])[C@H](*)O[C@@H]2CO)O[C@@H]1CO.CC(=O)[O-]
Status: approved, chemically balanced.

Enzymes curated in Swiss-Prot (1 proteins, 1 organisms):
- Bacillus subtilis (strain 168): pdaA, Peptidoglycan-N-acetylmuramic acid deacetylase PdaA (O34928; physiological direction left-to-right; experimental; PMID:15687192, PMID:37021938)

Literature: PMID:37021938

These participants make up RHEA:85955: an N-acetyl-beta-D-glucosaminyl-(1->4)-N-acetyl-beta-D-muramate derivative + H2O = an N-acetyl-beta-D-glucosaminyl-(1->4)-beta-D-muramate derivative + acetate
